Reaction: UDP + Monoglucosyl-1,2 dianteisoheptadecanoylglycerol = UDP-alpha-D-glucose + 1,2-Dianteisoheptadecanoyl-sn-glycerol
Not balanced or not checked.
Compounds:
- UDP (MNXM1102128; chebi:58223), C9H11N2O12P2, charge -3, SMILES O=C1C=CN([C@@H]2O[C@H](COP(=O)([O-])OP(=O)([O-])[O-])[C@@H](O)[C@H]2O)C(=O)N1
- Monoglucosyl-1,2 dianteisoheptadecanoylglycerol (MNXM7535; seedM:cpd15741)
- UDP-alpha-D-glucose (MNXM1364019; chebi:58885), C15H22N2O17P2, charge -2, SMILES O=C1C=CN([C@@H]2O[C@H](COP(=O)([O-])OP(=O)([O-])O[C@H]3O[C@H](CO)[C@@H](O)[C@H](O)[C@H]3O)[C@@H](O)[C@H]2O)C(=O)N1
- 1,2-Dianteisoheptadecanoyl-sn-glycerol (MNXM7956; seedM:cpd15702)

The same reaction in each source database:
- ModelSEED: UDP-glucose + 1,2-Dianteisoheptadecanoyl-sn-glycerol = UDP + Monoglucosyl-1,2 dianteisoheptadecanoylglycerol

Names: anteisoheptadecanoyl-UDP-glucosyltransferase (monoglucosyl)

Source identifiers: ModelSEED rxn10284
MetaNetX MNXR144713
